Curated chemical-gene interactions, Comparative Toxicogenomics Database
Organism: Homo sapiens

The compound results in decreased activity of protein:
- CYP1A2, CYP2C19, CYP2C9, CYP2D6, CYP3A4 (PMID 29753067)

Compound: inermin (MeSH C001449)
